CHEK2 (checkpoint kinase 2)
Homo sapiens, iPTMnet

Substrates (phosphorylation sites) (21):
- AATF (apoptosis antagonizing transcription factor): S141 (HPRD); S143 (SIGNOR); S477 (SIGNOR); S510 (SIGNOR); PMID 17157788
- BECN1 (beclin 1): S90 (SIGNOR); S93 (SIGNOR); PMID 32187724
- BRCA1 (BRCA1 DNA repair associated): S988 (HPRD); S941 (HPRD); S988 (SIGNOR); S988 (UniProt); PMID 10724175, 12111733, 14701743
- BRCA2 (BRCA2 DNA repair associated): T3387 (UniProt); PMID 18317453
- CDC25A (cell division cycle 25A): S178 (HPRD); S279 (HPRD); S293 (HPRD); S239 (HPRD); S253 (HPRD); S124 (SIGNOR); S178 (SIGNOR); S279 (SIGNOR); S293 (SIGNOR); S124 (UniProt); S279 (UniProt); S293 (UniProt); PMID 12676583, 11298456, 14559997
- CDC25C (cell division cycle 25C): S216 (HPRD); S216 (neXtProt); S216 (SIGNOR); S216 (UniProt); PMID 10557092, 11333986, 11551930, 20068231, 9278512, 9543386, 10097108, 12835754
- CDK11A (cyclin dependent kinase 11A): S740 (neXtProt); PMID 23178491
- CHEK2 (checkpoint kinase 2): S487 (HPRD); T354 (HPRD); T358 (HPRD); T68 (HPRD); S516 (HPRD); T383 (HPRD); T387 (HPRD); S559 (HPRD); T426 (HPRD); T430 (HPRD); S379 (neXtProt); S379 (SIGNOR); S516 (SIGNOR); T383 (SIGNOR); T387 (SIGNOR); T68 (SIGNOR); S379 (UniProt); T383 (UniProt); T387 (UniProt); PMID 11390408, 12805407, 10973490, 11901158, 12242661, 12493754, 18644861, 12855706
- E2F1 (E2F transcription factor 1): S364 (HPRD); S364 (SIGNOR); S364 (UniProt); PMID 12717439, 22558186
- FOXM1 (forkhead box M1): S376 (neXtProt); S376 (SIGNOR); S376 (UniProt); PMID 17101782
- LATS2 (large tumor suppressor kinase 2): S172 (neXtProt); S380 (neXtProt); S408 (neXtProt); S446 (neXtProt); PMID 21118956
- MAPT (microtubule associated protein tau): S579 (SIGNOR); PMID 21215781
- MDM4 (MDM4 regulator of p53): S342 (HPRD); S367 (HPRD); S342 (SIGNOR); S367 (SIGNOR); S342 (UniProt); S367 (UniProt); PMID 16163388, 16511560, 18356162
- PML (PML nuclear body scaffold): S117 (SIGNOR); S117 (UniProt); PMID 12402044
- PSME3 (proteasome activator subunit 3): S247 (SIGNOR); S247 (UniProt); PMID 25361978
- RASGRF1 (Ras protein specific guanine nucleotide releasing factor 1): S287 (SIGNOR); PMID 17110335
- RB1 (RB transcriptional corepressor 1): S612 (neXtProt); S612 (SIGNOR); S612 (UniProt); PMID 17380128
- TP53 (tumor protein p53): S15 (SIGNOR); S20 (SIGNOR); S366 (SIGNOR); S378 (SIGNOR); S37 (SIGNOR); T18 (SIGNOR); S20 (UniProt); PMID 10656682, 10673501, 10710310, 17339337, 10801407, 15659650, 10570149
- TTK (TTK protein kinase): T288 (SIGNOR); PMID 19151762
- VHL (von Hippel-Lindau tumor suppressor): S111 (SIGNOR); PMID 22071692
- XRCC1 (X-ray repair cross complementing 1): T284 (SIGNOR); PMID 18971944
